Text mining of the figure suggests these Homo sapiens genes: TLR4, HMGB1, TNF

Caption: Berberine protects against gefitinib-induced liver injury by inhibiting the HMGB1/TLR4/NF-κB pathway. Berberine exerts dose-dependent hepatoprotective effects both in vitro and in vivo by suppressing HMGB1 expression and nuclear-to-cytoplasmic translocation, downregulating pro-inflammatory cytokines (IL-1β, IL-6, TNF-α), reducing serum aminotransferases (ALT, AST), and alleviating hepatocyte apoptosis
Paper: Berberine protects against gefitinib-induced liver injury by inhibiting the HMGB1/TLR4/NF-κB pathway. Qiongyin Zhang, et al. Front Pharmacol. 2025;16(NA). PMC12417729, F6
Pathway figure: Berberine protects against gefitinib-induced liver injury by inhibiting the HMGB1/TLR4/NFKB pathway
